Reactions with no subsystem in Corynebacterium striatum (part 3 of 7)
Subsystem of iCstr1197FB23 (BioModels MODEL2304270003), a genome-scale metabolic model of Corynebacterium striatum. It holds 966 reactions and 412 genes.

- Diacetyl + NADH + H+ -> R Acetoin + NAD+ in the default. ACTD_1, encoded by I6J27_06180.
- R Acetoin + ATP + H2O -> R Acetoin + ADP + H+ + Phosphate in the default. Acetoin efflux  via ABC system, encoded by I6J27_05450 and I6J27_13715. MetaNetX MNXR95425.
- R Acetoin + ATP + H2O -> R Acetoin + ADP + H+ + Phosphate in the default. Acetoin transport via ABC system, encoded by I6J27_13715 or (I6J27_05450 and I6J27_13715). MetaNetX MNXR95424.
- R Acetoin <-> S-acetoin in the default. ARSR, no gene assigned.
- R R 2 3 Butanediol + NAD+ <-> R Acetoin + H+ + NADH in the default. R R  butanediol dehydrogenase (EC 1.1.1.4), encoded by I6J27_01140. MetaNetX MNXR96327.
- Acetate (ac_e) <-> Acetate (ac_p) in the default. Acetate transport via diffusion (extracellular to periplasm), no gene assigned. Rhea 27814, 27815; MetaNetX MNXR95431.
- Acetate (ac_p) + H+ (h_p) -> Acetate (ac_c) + H+ (h_c) in the default. Acetate reversible transport via proton symport (periplasm), encoded by I6J27_12150. MetaNetX MNXR95429.
- Acetate (ac_p) + Sodium (na1_p) -> Acetate (ac_c) + Sodium (na1_c) in the default. Na+/Acetate symport (periplasm), encoded by I6J27_12150. MetaNetX MNXR95430.
- ADPribose + H2O -> AMP + Alpha-D-Ribose 5-phosphate + 2 H+ in the default. ADPribose diphosphatase, encoded by I6J27_09225.
- ATP + Alpha-D-Ribose 5-phosphate <-> AMP + H+ + 5-Phospho-alpha-D-ribose 1-diphosphate in the default. Phosphoribosylpyrophosphate synthetase (EC 2.7.6.1), encoded by I6J27_11600. MetaNetX MNXR103215.
- H+ + Nicotinate + 5-Phospho-alpha-D-ribose 1-diphosphate <-> Nicotinate D-ribonucleotide + Diphosphate in the default. NAPRTase (rev) (EC 2.4.2.11), encoded by I6J27_05560. Rhea 13393, 13394; MetaNetX MNXR101910.
- H2O + Alpha-D-Ribose 5-phosphate -> Phosphate + D-Ribose in the default. Ribose 5-phosphate phosphatase, encoded by I6J27_09605 or I6J27_04140 or I6J27_06895. MetaNetX MNXR103410.
- ATP + D-Ribose -> ADP + H+ + Alpha-D-Ribose 5-phosphate in the default. Ribokinase (EC 2.7.1.15), encoded by I6J27_13015. MetaNetX MNXR103431.
- Alpha-D-Ribose 5-phosphate <-> D-Ribulose 5-phosphate in the default. Ribose-5-phosphate isomerase (EC 5.3.1.6), encoded by I6J27_06010. MetaNetX MNXR104084.
- Alpha-D-Ribose 5-phosphate + D-Xylulose 5-phosphate <-> Glyceraldehyde 3-phosphate + Sedoheptulose 7-phosphate in the default. Transketolase (EC 2.2.1.1), encoded by I6J27_09820. MetaNetX MNXR104868.
- ATP + H2O + D-Ribose -> ADP + H+ + Phosphate + D-Ribose in the default. D ribose transport out via ABC system, encoded by I6J27_13155 and I6J27_05695. Rhea 29903, 29904; MetaNetX MNXR104035.
- ATP + H2O + D-Ribose -> ADP + H+ + Phosphate + D-Ribose in the default. D-ribose transport via ABC system (EC 3.6.3.17), encoded by I6J27_13195 or I6J27_05690 or (I6J27_13155 and I6J27_05695) or (I6J27_05690 and I6J27_05695) or (I6J27_13200 and I6J27_13210 and I6J27_13205). Rhea 29903, 29904; MetaNetX MNXR104034.
- D-Ribose (rib__D_e) <-> D-Ribose (rib__D_p) in the default. Ribose transport via diffusion (extracellular to periplasm), no gene assigned. MetaNetX MNXR104036.
- ATP + H2O + D-Ribose -> ADP + H+ + Phosphate + D-Ribose in the default. D-ribose transport via ABC system (periplasm) (EC 3.6.3.17), encoded by I6J27_11735 or I6J27_05690 or I6J27_05695. Rhea 29903, 29904; MetaNetX MNXR104034.
- Ala-Gln + ATP + H2O -> ADP + Ala-Gln + H+ + Phosphate in the default. Dipeptide transport via ABC system ala-gln, encoded by I6J27_06175.
- L-alanylglycine + ATP + H2O -> ADP + L-alanylglycine + H+ + Phosphate in the default. Dipeptide transport via ABC system ala-gly, encoded by I6J27_06175.
- L alaninylhistidine (alahis_e) <-> L alaninylhistidine (alahis_p) in the default. L Alaninylhistidine transport via diffusion  extracellular to periplasm, no gene assigned.
- L alaninylhistidine + ATP + H2O -> ADP + L alaninylhistidine + H+ + Phosphate in the default. L Alaninylhistidine  Ala His  transport via ABC system  periplasm, encoded by I6J27_06475 and I6J27_06480.
- L alaninylhistidine + H2O -> L-Alanine + L-Histidine in the default. Aminopeptidase  Ala His, encoded by I6J27_07165.
- Ala-His + ATP + H2O -> ADP + Ala-His + H+ + Phosphate in the default. Dipeptide transport via ABC system ala-his, encoded by I6J27_06175.
- Ala-Leu + ATP + H2O -> ADP + Ala-Leu + H+ + Phosphate in the default. Dipeptide transport via ABC system ala-leu, encoded by I6J27_06175.
- Ala-Leu + H2O -> L-Alanine + L-Leucine in the default. Aminopeptidase  Ala Leu, encoded by I6J27_07165.
- Ala-Leu <-> L alaninylleucine in the default. L Alaninylleucine transport via diffusion  extracellular to periplasm, no gene assigned.
- L alaninylleucine + ATP + H2O -> ADP + Ala-Leu + H+ + Phosphate in the default. L Alaninylleucine  Ala Leu  transport via ABC system  periplasm, encoded by I6J27_06475 and I6J27_06480.
- L alaninylthreonine (ala_L_Thr__L_e) <-> L alaninylthreonine (ala_L_Thr__L_p) in the default. L Alaninylthreonine transport via diffusion  extracellular to periplasm, no gene assigned.
- L alaninylthreonine + ATP + H2O -> ADP + L alaninylthreonine + H+ + Phosphate in the default. L Alaninylthreonine  Ala thr  transport via ABC system  periplasm, encoded by I6J27_06475 and I6J27_06480.
- L alaninylthreonine + H2O -> L-Alanine + L-Threonine in the default. Aminopeptidase  Ala Thr, encoded by I6J27_07165.
- Ala-L-Thr-L + ATP + H2O -> ADP + Ala-L-Thr-L + H+ + Phosphate in the default. Dipeptide transport via ABC system ala-thr, encoded by I6J27_06175.
- L alaninyltryptophan (alatrp_e) <-> L alaninyltryptophan (alatrp_p) in the default. L Alaninyltryptophan transport via diffusion  extracellular to periplasm, no gene assigned.
- L alaninyltryptophan + ATP + H2O -> ADP + L alaninyltryptophan + H+ + Phosphate in the default. L Alaninyltryptophan  Ala Trp  transport via ABC system  periplasm, encoded by I6J27_06475 and I6J27_06480.
- L alaninyltryptophan + H2O -> L-Alanine + L-Tryptophan in the default. Aminopeptidase  Ala Trp, encoded by I6J27_07165.
- L-Alanine + ATP + H2O -> ADP + L-Alanine + H+ + Phosphate in the default. L-alanine transport via ABC system, encoded by I6J27_08995 or I6J27_08990. MetaNetX MNXR95703.
- L-Alanine (ala__L_e) + H+ (h_e) -> L-Alanine (ala__L_c) + H+ (h_c) in the default. L alanine reversible transport via proton symport, encoded by I6J27_07685 or I6J27_05765 or I6J27_12845. Rhea 29443, 29444; MetaNetX MNXR95704.
- L-Alanine (ala__L_e) + Sodium (na1_e) -> L-Alanine (ala__L_c) + Sodium (na1_c) in the default. Alanine-Sodium symporter, encoded by I6J27_07685 or I6J27_05465 or I6J27_12845. Rhea 29283, 29284; MetaNetX MNXR95692.
- H2O + Indole 3 acetaldehyde + NADP+ -> 2 H+ + Indole 3 acetate + NADPH in the default. Aldehyde dehydrogenase  indole 3 acetaldehyde  NADP (EC 1.2.1.5), encoded by I6J27_03500 or I6J27_04585. MetaNetX MNXR95746.
- H+ (h_p) + Indole 3 acetate (ind3ac_c) -> H+ (h_c) + Indole 3 acetate (ind3ac_p) in the default. Indole 3 acetic acid export  periplasm, no gene assigned.
- Indole 3 acetate (ind3ac_p) <-> Indole 3 acetate (ind3ac_e) in the default. Indole 3 acetate transport  exterior, no gene assigned.
- Allantoate + 2 H2O + 2 H+ -> CO2 + 2 Ammonium + (-)-Ureidoglycolate in the default. Allantoate amidohydrolase (EC 3.5.3.9), encoded by I6J27_12885. Rhea 32279, 32280; MetaNetX MNXR95768.
- Allantoate + H2O <-> (-)-Ureidoglycolate + Urea in the default. ATAH_1, no gene assigned.
- Acetol cytosol + H+ + NADPH -> (S)-Propane-1,2-diol + NADP+ in the default. Aldose reductase (acetol), no gene assigned. MetaNetX MNXR95789.
- (S)-Propane-1,2-diol -> H2O + Propanal in the default. Propanediol dehydratase (EC 4.2.1.28), no gene assigned. MetaNetX MNXR103104.
- H2O + NADP+ + Propanal -> 2 H+ + NADPH + Propionate (n-C3:0) in the default. Aldehyde dehydrogenase (propanal, NADP), encoded by I6J27_04585. MetaNetX MNXR95754.
- ADP + Propanoyl phosphate <-> ATP + Propionate (n-C3:0) in the default. Propionate kinase (EC 2.7.2.15), encoded by I6J27_04720 or I6J27_05115. MetaNetX MNXR95897.
- AMP + H2O -> Adenine + Alpha-D-Ribose 5-phosphate in the default. AMP nucleosidase (EC 3.2.2.4), encoded by I6J27_02690. MetaNetX MNXR95827.
- N-Acetyl-D-glucosamine(anhydrous)N-Acetylmuramic acid (anhgm_e) <-> N-Acetyl-D-glucosamine(anhydrous)N-Acetylmuramic acid (anhgm_p) in the default. GlcNAc-anhMurNAc transport via diffusion (extracellular to periplasm), no gene assigned. MetaNetX MNXR95839.
- 2 ATP + H+ -> P1,P4-Bis(5'-adenosyl) tetraphosphate + Diphosphate in the default. Ap4A synthetase (EC 2.7.7), encoded by I6J27_03745 or I6J27_04985. Rhea 34935, 34936; MetaNetX MNXR95858.
- Arbutin 6-phosphate (arbt6p_e) <-> Arbutin 6-phosphate (arbt6p_c) in the default. ARBT6Pt, no gene assigned.
- Arbutin + Phosphoenolpyruvate -> Arbutin 6-phosphate + Pyruvate in the default. Arbutin transport via PEPPyr PTS, encoded by I6J27_08280 and I6J27_08295. Rhea 34943, 34944; MetaNetX MNXR95932.
- L-Arginine + ATP + H2O -> ADP + L-Arginine + H+ + Phosphate in the default. L-arginine transport via ABC system (EC 3.6.3.21), encoded by I6J27_08995 or I6J27_08990 or (I6J27_08205 and I6J27_08990) or (I6J27_08995 and I6J27_08990). Rhea 29879, 29880; MetaNetX MNXR95952.
- L-Arginine + L-Ornithine <-> L-Arginine + Ornithine in the default. Arginine/ornithine antiporter (periplasm), encoded by I6J27_11525. Rhea 34991, 34992; MetaNetX MNXR95946.
- L-Arginine <-> D-Arginine in the default. Arginine racemase, no gene assigned.
- D-Arginine + FAD + H2O -> 2-Oxoarginine + FADH2 + Ammonium + 2 H+ in the default. D Amino acid dehydrogenase  arg D, encoded by I6J27_08435.
- L-Arginine (arg__L_e) <-> L-Arginine (arg__L_c) in the default. ARGtiDF, encoded by I6J27_12760. Rhea 32143, 32144; MetaNetX MNXR95951.
- ATP + H2O + Ornithine -> ADP + H+ + L-Ornithine + Phosphate in the default. Ornithine transport via ABC system (periplasm) (EC 3.6.3.21), encoded by I6J27_08990. Rhea 29883, 29884; MetaNetX MNXR102222.
- L-Ornithine -> H+ + Ammonia + L-Proline in the default. Ornithine cyclodeaminase, encoded by I6J27_12635.
- L-Proline <-> D-Proline in the default. PROR, no gene assigned.
- FAD + D-Proline -> 1-Pyrroline-2-carboxylate + FADH2 + 3 H+ in the default. D Amino acid dehydrogenase  pro D, encoded by I6J27_08435.
- 5-Amino-2-oxopentanoate <-> 1-Pyrroline-2-carboxylate + H2O + H+ in the default. 1 Pyrroline 2 carboxylate cyclation, spontaneous (no gene).
- 1-Pyrroline-2-carboxylate + 2 H+ + NADPH -> NADP+ + L-Proline in the default. Delta1 piperideine 2 carboxylate reductase, no gene assigned.
- L-Ornithine -> D-Ornithine in the default. ORNR, no gene assigned.
- FAD + H2O + D-Ornithine -> 5-Amino-2-oxopentanoate + FADH2 + Ammonium + 2 H+ in the default. D Amino acid dehydrogenase  orn D, encoded by I6J27_08435.
- L-Ornithine (orn__L_e) <-> L-Ornithine (orn__L_c) in the default. Ornithine transport via diffusion, encoded by I6J27_12760. MetaNetX MNXR102223.
- L-Ornithine <-> Ornithine in the default. Ornithine transport via diffusion (extracellular to periplasm), no gene assigned. MetaNetX MNXR102223.
- L-Arginine + ATP + H2O -> ADP + L-Arginine + H+ + Phosphate in the default. L-arginine transport via ABC system (periplasm) (EC 3.6.3.21), encoded by I6J27_08220 or I6J27_08990 or (I6J27_08995 and I6J27_08990). Rhea 29879, 29880; MetaNetX MNXR95952.
- L-Asparagine + ATP + H2O -> ADP + L-Asparagine + H+ + Phosphate in the default. L-asparagine transport via ABC system, encoded by I6J27_08995 or I6J27_08990. MetaNetX MNXR96065.
- Arsenite (aso3_c) + Sodium (na1_p) -> Arsenite (aso3_p) + Sodium (na1_c) in the default. Arsenite transporter via sodium antiport (periplasm), encoded by I6J27_06240. MetaNetX MNXR96071.
- Arsenite (aso3_e) <-> Arsenite (aso3_p) in the default. Arsenite transport via diffusion (extracellular to periplasm), no gene assigned. MetaNetX MNXR96073.
- Arsenite (aso3_c) <-> Arsenite (aso3_e) in the default. Arsenite transport via diffusion (extracellular to cytoplasm), no gene assigned.
- L-Aspartate + ATP + H2O -> ADP + L-Aspartate + H+ + Phosphate in the default. L-aspartate transport via ABC system (EC 3.6.3.21), encoded by I6J27_08995 or I6J27_08990 or (I6J27_08995 and I6J27_08990). Rhea 29039, 29040; MetaNetX MNXR96103.
- L-Aspartate + ATP + H2O -> ADP + L-Aspartate + H+ + Phosphate in the default. L-aspartate transport via ABC system (periplasm) (EC 3.6.3.21), encoded by I6J27_08205 or I6J27_08220 or (I6J27_08205 and I6J27_08570) or (I6J27_08205 and I6J27_08220). Rhea 29039, 29040; MetaNetX MNXR96103.
- L-Aspartate (asp__L_p) + 3 H+ (h_p) -> L-Aspartate (asp__L_c) + 3 H+ (h_c) in the default. L-asparate transport via proton symport (3 H) (periplasm), encoded by I6J27_09265 or I6J27_09585. MetaNetX MNXR96105.
- L-Aspartate (asp__L_e) + H+ (h_e) -> L-Aspartate (asp__L_c) + H+ (h_c) in the default. L aspartate reversible transport via proton symport, encoded by I6J27_12410. MetaNetX MNXR96106.
- ATP + H2O + H+ -> ITP + Ammonium in the default. ATP amine hydrolysis (spontaneous) (EC 3.5.4.17, 3.5.4.18), spontaneous (no gene). Rhea 13037, 13038; KEGG R00088; MetaNetX MNXR96130.
- ADP + 4 H+ + Phosphate <-> ATP + H2O + 3 H+ in the default. ATP synthase (four protons for one ATP) (periplasm) (EC 3.6.3.14), encoded by I6J27_10670 or I6J27_10700. MetaNetX MNXR96136.
- Beta-Alanine (ala_B_e) + H+ (h_e) -> Beta-Alanine (ala_B_c) + H+ (h_c) in the default. Beta Alanine transport in via proton symport, encoded by I6J27_11095. Rhea 29459, 29460; MetaNetX MNXR96212.
- Beta-Alanine (ala_B_e) <-> Beta-Alanine (ala_B_p) in the default. Beta-alanine transport via diffusion (extracellular to periplasm), no gene assigned. MetaNetX MNXR95682.
- Beta-Alanine (ala_B_p) + H+ (h_p) -> Beta-Alanine (ala_B_c) + H+ (h_c) in the default. Beta-alanine transport in via proton symport (periplasm), encoded by I6J27_11095. Rhea 29459, 29460; MetaNetX MNXR96212.
- Bimane (bmn_c) <-> Bimane (bmn_e) in the default. BMNt, no gene assigned. MetaNetX MNXR96313.
- H2O + Adenosine 3',5'-bisphosphate -> AMP + Phosphate in the default. 3',5'-bisphosphate nucleotidase (EC 3.1.3.7, 3.1.3.97), encoded by I6J27_12105. Rhea 10040, 10041; KEGG R00188; MetaNetX MNXR96321.
- Butyrate (n-C4:0) (but_e) <-> Butyrate (n-C4:0) (but_p) in the default. Butyrate transport via diffusion (extracellular to periplasm), no gene assigned. MetaNetX MNXR96352.
- Butyrate (n-C4:0) (but_p) + H+ (h_p) -> Butyrate (n-C4:0) (but_c) + H+ (h_c) in the default. Butyrate transport via proton symport, reversible (periplasm), encoded by I6J27_12150. MetaNetX MNXR96353.
- Butyrate (n-C4:0) (but_p) + Sodium (na1_p) -> Butyrate (n-C4:0) (but_c) + Sodium (na1_c) in the default. Butyrate transport via sodium symport (periplasm), encoded by I6J27_12150. MetaNetX MNXR96354.
- 2 Hydrogen peroxide -> 2 H2O + O2 in the default. Catalase  periplasm, encoded by I6J27_02035.
- Calcium (ca2_c) + Sodium (na1_e) <-> Calcium (ca2_e) + Sodium (na1_c) in the default. CAt6, no gene assigned. Rhea 29255, 29256; MetaNetX MNXR96460.
- ATP + Cys Gly + H2O -> ADP + Cys Gly + H+ + Phosphate in the default. L-Cysteinylglycine (Cys-Gly) transport via ABC system (periplasm), encoded by (I6J27_01465 and I6J27_06485) or (I6J27_06475 and I6J27_06480). MetaNetX MNXR96656.
- CO2 (co2_e) <-> CO2 (co2_c) in the default. CO2 transporter via diffusion, spontaneous (no gene). MetaNetX MNXR96810.
- CO2 (co2_e) <-> CO2 (co2_p) in the default. CO2 transport via diffusion (extracellular to periplasm), spontaneous (no gene). MetaNetX MNXR96810.
- CO2 (co2_p) <-> CO2 (co2_c) in the default. CO2 transporter via diffusion (periplasm), spontaneous (no gene). MetaNetX MNXR96810.
- Cu+ (cu_e) <-> Cu+ (cu_p) in the default. Copper (Cu+1) transport via diffusion (extracellular to periplasm), no gene assigned. MetaNetX MNXR96954.
- 4 Cu+ + 4 H+ + O2 -> 4 Copper + 2 H2O in the default. Cuprous Oxidase (Cu+1) (EC 1.16.3), encoded by I6J27_11585. Rhea 30083, 30084; MetaNetX MNXR96948.
- ATP + Copper + H2O -> ADP + Copper + H+ + Phosphate in the default. Copper transport via ABC system (periplasm) (EC 3.6.3.4), encoded by I6J27_00775 and I6J27_00780. Rhea 10376, 10377; MetaNetX MNXR96952.
- ATP + Copper + H2O -> ADP + Copper + H+ + Phosphate in the default. Copper (Cu+2) ABC transporter (periplasm) (EC 3.6.3.4), encoded by I6J27_03535. Rhea 10376, 10377; MetaNetX MNXR96950.
- Copper (cu2_c) + H+ (h_p) + Potassium (k_p) -> Copper (cu2_p) + H+ (h_c) + Potassium (k_c) in the default. Copper  Cu2  transport out via proton antiport  periplasm, encoded by I6J27_02380.
- H+ (h_p) + Potassium (k_c) -> H+ (h_c) + Potassium (k_p) in the default. Potassium transport out via proton antiport (periplasm), encoded by I6J27_04830. Rhea 29467, 29468; MetaNetX MNXR100939.
- Cadmium (cd2_c) + H+ (h_p) + Potassium (k_p) -> Cadmium (cd2_p) + H+ (h_c) + Potassium (k_c) in the default. Cadmium (Cd+2) transport out via proton antiport (periplasm), encoded by I6J27_13710 or I6J27_02380. MetaNetX MNXR96498.
- Cadmium (cd2_e) <-> Cadmium (cd2_p) in the default. Cadmium (Cd+2) transport via diffusion (extracellular to periplasm), no gene assigned. Rhea 28707, 28708; MetaNetX MNXR96499.
- Cadmium (cd2_p) -> Cadmium (cd2_c) in the default. Cadmium (+2) transport in via permease (no H+), no gene assigned. Rhea 28707, 28708; MetaNetX MNXR96499.
- ATP + Cadmium + H2O -> ADP + Cadmium + H+ + Phosphate in the default. Cadmium transport out via ABC system (EC 3.6.3.3, 3.6.3.46), encoded by I6J27_03535. Rhea 12132, 12133; MetaNetX MNXR96495.
- ATP + Cadmium + H2O -> ADP + Cadmium + H+ + Phosphate in the default. Cadmium (Cd+2) ABC transporter (periplasm) (EC 3.6.3.3, 3.6.3.46), encoded by I6J27_03535. Rhea 12132, 12133; MetaNetX MNXR96495.
- Cadmium (cd2_c) + H+ (h_p) -> Cadmium (cd2_p) + H+ (h_c) in the default. Cadmium (Cd+2) transport out via proton antiport (periplasm), encoded by I6J27_11290. Rhea 28739, 28740; MetaNetX MNXR96497.
- H+ (h_e) + Potassium (k_c) -> H+ (h_c) + Potassium (k_e) in the default. Potassium transport out via proton antiport, encoded by I6J27_07705 or I6J27_04805 or I6J27_04820 or I6J27_04825. Rhea 29467, 29468; MetaNetX MNXR100939.
- H+ (h_e) + Potassium (k_e) -> H+ (h_c) + Potassium (k_c) in the default. Potassium reversible transport  via proton symport, encoded by I6J27_02360 or I6J27_03770 or I6J27_02365. Rhea 28490, 28491; MetaNetX MNXR100951.
- Co2+ (cobalt2_c) + H+ (h_p) + Potassium (k_p) -> Co2+ (cobalt2_p) + H+ (h_c) + Potassium (k_c) in the default. Cobalt transport out via proton antiporter (periplasm), encoded by I6J27_13710 or I6J27_02380. MetaNetX MNXR96822.
- ATP + Co2+ + H2O -> ADP + Co2+ + H+ + Phosphate in the default. Cobalt II transport via ABC system periplasm I, encoded by I6J27_08180. Rhea 32779, 32780; MetaNetX MNXR96862.
- ATP + Co2+ + H2O -> ADP + Co2+ + H+ + Phosphate in the default. Cobalt (Co+2) ABC transporter (periplasm), encoded by I6J27_08180 or I6J27_03535. Rhea 32779, 32780; MetaNetX MNXR96819.
- Co2+ (cobalt2_c) + H+ (h_p) -> Co2+ (cobalt2_p) + H+ (h_c) in the default. Cobalt (Co+2) transport out via proton antiport (periplasm), encoded by I6J27_11290. MetaNetX MNXR96820.
- Co2+ (cobalt2_c) <-> Co2+ (cobalt2_e) in the default. Cobalt (Co+2) transport via diffusion (extracellular to cytoplasm), encoded by I6J27_09430. Rhea 28578, 28579; MetaNetX MNXR96821.
- ATP + Co2+ + H2O -> ADP + Co2+ + H+ + Phosphate in the default. Cobalt transport via ABC system, encoded by I6J27_08180 or I6J27_00895 or (I6J27_06085 and I6J27_06090) or (I6J27_08175 and I6J27_08180 and I6J27_08570). Rhea 32779, 32780; MetaNetX MNXR96862.
- Fe2+ (fe2_c) + H+ (h_p) + Potassium (k_p) -> Fe2+ (fe2_p) + H+ (h_c) + Potassium (k_c) in the default. Iron(II) transport out via antiport (periplasm), encoded by I6J27_13710. MetaNetX MNXR99507.
- Fe2+ + GTP + H2O -> Fe2+ + GDP + H+ + Phosphate in the default. Iron (II) transport via ABC system (GTP) (periplasm), encoded by I6J27_13605 or I6J27_09260. MetaNetX MNXR99502.
- Fe2+ (fe2_c) + H+ (h_p) -> Fe2+ (fe2_p) + H+ (h_c) in the default. Iron (Fe+2) transport out via proton antiport (periplasm), encoded by I6J27_11290. Rhea 29439, 29440; MetaNetX MNXR99506.
- ATP + Fe2+ + H2O -> ADP + Fe2+ + H+ + Phosphate in the default. Iron (II) transport via ABC system (periplasm), encoded by I6J27_09260 or I6J27_06295 or (I6J27_10215 and I6J27_10225). MetaNetX MNXR99504.
- Iron(II) mycobactin T + 6 H+ <-> Fe2+ + Mycobactin T in the default. FETRANS, no gene assigned. MetaNetX MNXR99588.
- Fe2+ (fe2_e) <-> Fe2+ (fe2_p) in the default. Iron (II) transport via diffusion (extracellular to periplasm), encoded by I6J27_09260. Rhea 28486, 28487; MetaNetX MNXR99505.
- 2 Ferrypyoverdine P putida KT2440 specific + Reduced pyrroloquinoline-quinone <-> 2 Fe2+ + 2 H+ + Pyrroloquinoline-quinone + 2 Pyoverdine P putida specific in the default. Ferrypyoverdine  dissociation reduction  Pputida specific, no gene assigned.
- H2O + Phenethylamine + Pyrroloquinoline-quinone -> Ammonium + Phenylacetaldehyde + Reduced pyrroloquinoline-quinone in the default. Phenethylamine pqq  oxidoreductase  deaminating, no gene assigned.
- ATP + H2O + Phenylacetaldehyde -> ADP + H+ + Phenylacetaldehyde + Phosphate in the default. Phenylacetaldehyde transport via ABC system  periplasm, encoded by I6J27_09275.
- NADH + Phenylacetaldehyde + H+ <-> NAD+ + Phenylethyl alcohol in the default. Aryl alcohol dehydrogenase, encoded by I6J27_11560.
- ATP + H2O + Pyoverdine P putida specific -> ADP + H+ + Phosphate + Pyoverdine P putida specific in the default. Pyoverdine export system, encoded by I6J27_13715.
- Iron (Fe3+) + Pyoverdine P putida specific <-> Ferrypyoverdine P putida KT2440 specific in the default. Ferripyoverdine complex formation  P putida KT2440 specific, spontaneous (no gene).
- Ferrypyoverdine P putida KT2440 specific (fe3pyovd_kt_e) + H+ (h_p) -> Ferrypyoverdine P putida KT2440 specific (fe3pyovd_kt_p) + H+ (h_c) in the default. Ferrypioverdine  Pputida specific  Ton dependent transport, no gene assigned.
- H+ (h_p) + Potassium (k_p) -> H+ (h_c) + Potassium (k_c) in the default. Potassium transport in via proton symport (periplasm), encoded by I6J27_12480. Rhea 28490, 28491; MetaNetX MNXR100951.
- H+ (h_p) + Potassium (k_p) + Nickel (ni2_c) -> H+ (h_c) + Potassium (k_c) + Nickel (ni2_p) in the default. Nickel transport out via antiport (periplasm), encoded by I6J27_13710 or I6J27_02380. MetaNetX MNXR101957.
- Nickel (ni2_e) <-> Nickel (ni2_p) in the default. Nickel transport via diffusion (extracellular to periplasm), no gene assigned. Rhea 29831, 29832; MetaNetX MNXR101958.
- ATP + H2O + Nickel -> ADP + H+ + Nickel + Phosphate in the default. Nickel transport via ABC system (uptake, periplasm) (EC 3.6.3.24), encoded by I6J27_08180 or I6J27_06475 or (I6J27_06475 and I6J27_06485). Rhea 15557, 15558; MetaNetX MNXR101959.
- ATP + H2O + Nickel -> ADP + H+ + Nickel + Phosphate in the default. Nickle (Ni+2) ABC transporter (periplasm) (EC 3.6.3.24), encoded by I6J27_03535. Rhea 15557, 15558; MetaNetX MNXR101955.
- H+ (h_p) + Nickel (ni2_c) -> H+ (h_c) + Nickel (ni2_p) in the default. Nickle (Ni+2) transport out via proton antiport (periplasm), encoded by I6J27_11290. MetaNetX MNXR101956.
- H+ (h_p) + Potassium (k_p) + Zinc (zn2_c) -> H+ (h_c) + Potassium (k_c) + Zinc (zn2_p) in the default. Zinc transport out via antiport (periplasm), encoded by I6J27_13710 or I6J27_02380. MetaNetX MNXR105279.
- ATP + H2O + Zinc -> ADP + H+ + Phosphate + Zinc in the default. Zinc (Zn+2) transport via ABC system (periplasm) (EC 3.6.3.5), encoded by I6J27_00775 or I6J27_05100 or (I6J27_00775 and I6J27_00785) or (I6J27_00775 and I6J27_00780). Rhea 29795, 29796; MetaNetX MNXR105281.
- ATP + H2O + Zinc -> ADP + H+ + Phosphate + Zinc in the default. Zinc (Zn+2) ABC transporter, efflux (periplasm) (EC 3.6.3.5), encoded by I6J27_03535. Rhea 20621, 20622; MetaNetX MNXR105277.
- H+ (h_p) + Zinc (zn2_c) -> H+ (h_c) + Zinc (zn2_p) in the default. Zinc (Zn+2) transport out via proton antiport (periplasm), encoded by I6J27_11290. Rhea 28839, 28840; MetaNetX MNXR105278.
- ATP + Copper + H2O -> ADP + Copper + H+ + Phosphate in the default. Copper export via ATPase (EC 3.6.3.4), encoded by I6J27_03010 or I6J27_03910 or (I6J27_03010 and I6J27_03910). Rhea 10376, 10377; MetaNetX MNXR96950.
- ATP + Copper + H2O -> ADP + Copper + H+ + Phosphate in the default. Copper transport via ABC system (EC 3.6.3.4), encoded by I6J27_03910. Rhea 10376, 10377; MetaNetX MNXR96952.
- Hydrogen cyanide (cyan_e) <-> Hydrogen cyanide (cyan_p) in the default. Cyanide transport via diffusion (extracellular to periplasm), no gene assigned. MetaNetX MNXR96957.
- Hydrogen cyanide (cyan_p) + H+ (h_p) -> Hydrogen cyanide (cyan_c) + H+ (h_c) in the default. Cyanate transport via proton symport  periplasm, encoded by I6J27_11775.
- Hydrogen cyanide + Mercaptopyruvate -> H+ + Pyruvate + Thiocyanate in the default. 3-mercaptopyruvate sulfurtransferase (EC 2.8.1.2), no gene assigned. Rhea 21740, 21741; KEGG R03106; MetaNetX MNXR138585.
- Thiocyanate (tcynt_p) <-> Thiocyanate (tcynt_c) in the default. Thiocyanate transport via diffusion  periplasm to periplasm, spontaneous (no gene).
- ATP + L-Cysteine + H2O -> ADP + L-Cysteine + H+ + Phosphate in the default. L-cysteine transport via ABC system (EC 3.6.3.21), encoded by I6J27_08995 or I6J27_08990 or (I6J27_08570 and I6J27_08995). Rhea 29783, 29784; MetaNetX MNXR97025.
- ATP + L-Cysteine + H2O -> ADP + L-Cysteine + H+ + Phosphate in the default. L-cysteine export via ABC system (cytoplasm to periplasm) (EC 3.6.3.21), encoded by I6J27_01700. Rhea 29783, 29784; MetaNetX MNXR97026.
- ATP + L-Cysteine + H2O -> ADP + L-Cysteine + H+ + Phosphate in the default. L-cysteine uptake via ABC system (periplasm) (EC 3.6.3.21), encoded by I6J27_02800 or I6J27_08990. Rhea 29783, 29784; MetaNetX MNXR97025.
- 2 H+ + 0.5 O2 + Ubiquinol-8 -> H2O + 2 H+ + Ubiquinone-8 in the default. Cytochrome oxidase bd (ubiquinol-8: 2 protons), encoded by (I6J27_05330 and I6J27_05340) or (I6J27_05335 and I6J27_05340). MetaNetX MNXR97031.
- S-Adenosyl-L-methionine + Cytosine <-> 5-Methylcytosine + S-Adenosyl-L-homocysteine + H+ in the default. Cytosine 5 methyltransferase (EC 2.1.1.37), no gene assigned. MetaNetX MNXR97062.
- Chloride (cl_e) <-> Chloride (cl_c) in the default. Major Facilitator(MFS) TCDB:2.A.1.14.6, no gene assigned. Rhea 29823, 29824; MetaNetX MNXR96797.
- D-Alanine (ala__D_e) + H+ (h_e) -> D-Alanine (ala__D_c) + H+ (h_c) in the default. D-alanine transport via proton symport, encoded by I6J27_07685 or I6J27_05765 or I6J27_12845. Rhea 28903, 28904; MetaNetX MNXR97135.